# cytochrome P450 family 49 subfamily A
KEGG ortholog K17960
Symbol: CYP49A

[Functional classification]
  KEGG Orthology (KO) > Brite Hierarchies > Protein families: metabolism > Cytochrome P450
  Cytochrome P450 > Cytochrome P450, animal type > CYP49 family

[Genes in model organisms]
  Drosophila melanogaster (fruit fly): Cyp49a1

[References]
  Dembeck LM et al. Genetic architecture of natural variation in cuticular hydrocarbon composition in Drosophila melanogaster. Elife 4:e09861 (2015) PMID:26568309
